EC 1.11.1.21: catalase-peroxidase (BRENDA) (part 2 of 7)
Reaction: 2 H2O2

Donald, L.J.; Krokhin, O.V.; Duckworth, H.W.; Wiseman, B.; Deemagarn, T.; Singh, R.; Switala, J.; Carpena, X.; Fita, I.; Loewen, P.C. Characterization of the catalase-peroxidase KatG from Burkholderia pseudomallei by mass spectrometry (2003), J. Biol. Chem., 278, 35687-35692.
Organisms: Burkholderia pseudomallei
Protein: bifunctional catalase-peroxidase KatG
Reaction and mechanism: 2 H2O2 = O2 + 2 H2O (the catalytically relevant active site residues Trp111, Tyr238, and Met264 are linked by a covalent structure)
Metals and ions: Fe2+ (enzyme contains a heme modified with a special hydroperoxide group added to ring I)
Variants: W111F (site-directed mutagenesis, active site structure analysis)
Subunits: active site structure analysis of wild-type and mutant W111F enzymes
Names used: catalase-peroxidase; KatG

Ghiladi, R.A.; Knudsen, G.M.; Medzihradszky, K.F.; Ortiz de Montellano, P.R. The Met-Tyr-Trp cross-link in Mycobacterium tuberculosis catalase-peroxidase (KatG): autocatalytic formation and effect on enzyme catalysis and spectroscopic properties (2005), J. Biol. Chem., 280, 22651-22663.
Organisms: Mycobacterium tuberculosis
Names used: catalase-peroxidase (bifunctional enzyme with activities of EC 1.11.1.6 and EC 1.11.1.7); KatG (bifunctional enzyme with activities of EC 1.11.1.6 and EC 1.11.1.7)

Jakopitsch, C.; Wanasinghe, A.; Jantschko, W.; Furtmueller, P.G.; Obinger, C. Kinetics of interconversion of ferrous enzymes, compound II and compound III, of wild-type synechocystis catalase-peroxidase and Y249F: proposal for the catalatic mechanism (2005), J. Biol. Chem., 280, 9037-9042.
Organisms: Synechocystis sp.
Metals and ions: Fe (dioxygen binding to ferrous KatG and Y249F is reversible and monophasic. Ferrous wild-type KatG is rapidly converted by hydrogen peroxide in a two-phasic reaction via compound II to compound III, the latter being also efficiently transformed to ferric KatG. Determination of bimolecular rate constant and dissociation constant); Fe2+ (dioxygen binding to ferrous KatG and Y249F is reversible and monophasic. Ferrous wild-type KatG is rapidly converted by hydrogen peroxide in a two-phasic reaction via compound II to compound III, the latter being also efficiently transformed to ferric KatG. Determination of bimolecular rate constant and dissociation constant)
Variants: Y249F (the bimolecular rate constants of dioxygen binding to ferrous Y249F is 1.3fold higher than the wild-type value. The dissociation constants of the ferrous-dioxygen is 1.5fold higher than wild-type value)
Names used: catalase-peroxidase (bifunctional enzyme with activities of EC 1.11.1.6 and EC 1.11.1.7); KatG (bifunctional enzyme with activities of EC 1.11.1.6 and EC 1.11.1.7)

Deemagarn, T.; Wiseman, B.; Carpena, X.; Ivancich, A.; Fita, I.; Loewen, P.C. Two alternative substrate paths for compound I formation and reduction in catalase-peroxidase KatG from Burkholderia pseudomallei (2007), Proteins, 66, 219-228.
Organisms: Burkholderia pseudomallei
Substrates and products: H2O2 -> O2 + H2O (it is proposed that binding of substrate H2O2 to Asp141 and Arg108 controls H2O2 access to the heme active site, thereby modulating the catalase reaction)
Cofactors: heme (it is proposed that binding of substrate H2O2 to Asp141 and Arg108 controls H2O2 access to the heme active site, thereby modulating the catalase reaction)
Variants: D141A (mutant with reduced catalase activity); D141E (mutant with normal catalase activity but with modified kinetics); R108A (mutant with reduced catalase activity); R108A/D141A (activity is 18% lower than wild-type activity)
Crystal structure: crystal structure of the D141E variant determined at 1.8 A resolution
Names used: catalase -peroxidase KatG

Moore, R.L.; Powell, L.J.; Goodwin, D.C. The kinetic properties producing the perfunctory pH profiles of catalase-peroxidases (2008), Biochim. Biophys. Acta, 1784, 900-907.
Organisms: Escherichia coli
Substrates and products: 2,2'-azino-bis(3-ethylbenzthiazoline-6-sulfonic acid) + H2O2 -> oxidized 2,2'-azino-bis(3-ethylbenzthiazoline-6-sulfonic acid) + H2O; H2O2 -> O2 + H2O; o-dianisidine + H2O2 -> oxidized o-dianisidine + H2O; pyrogallol + H2O2 -> ? + H2O
Cofactors: heme
Inhibitors (-): 2,2'-azino-bis(3-ethylbenzthiazoline-6-sulfonic acid) (acts as an inhibitor of peroxidase activity at lower pH (pH 3.8-4.5)); H2O2 (enzyme inhibition is observed at hydrogen peroxide concentrations greater than 1.0 mM)
KM: 0.032 mM for 2,2'-azino-bis(3-ethylbenzthiazoline-6-sulfonic acid) (pH 4.0, 23°C); 0.04 mM for o-Dianisidine (pH 4.0, 23°C); 0.05 mM for o-Dianisidine (pH 4.5, 23°C); 0.053 mM for 2,2'-azino-bis(3-ethylbenzthiazoline-6-sulfonic acid) (pH 4.5, 23°C); 0.06 mM for 2,2'-azino-bis(3-ethylbenzthiazoline-6-sulfonic acid) (pH 6.0, 23°C); 0.087 mM for 2,2'-azino-bis(3-ethylbenzthiazoline-6-sulfonic acid) (pH 5.0, 23°C); 0.09 mM for o-Dianisidine (pH 5.0, 23°C); 0.09 mM for 2,2'-azino-bis(3-ethylbenzthiazoline-6-sulfonic acid) (pH 5.5, 23°C); 0.11 mM for o-Dianisidine (pH 5.5, 23°C); 0.12 mM for o-Dianisidine (pH 6.0, 23°C); 1.1 mM for pyrogallol (pH 4.5, 23°C); 1.1 mM for pyrogallol (pH 4.0, 23°C); 1.3 mM for pyrogallol (pH 5.0, 23°C); 1.5 mM for pyrogallol (pH 5.5, 23°C); 1.6 mM for pyrogallol (pH 6.0, 23°C); 3.8 mM for H2O2 (pH 7.0, 23°C)
kcat: 11 s-1 for 2,2'-azino-bis(3-ethylbenzthiazoline-6-sulfonic acid) (pH 6.0, 23°C); 20 s-1 for 2,2'-azino-bis(3-ethylbenzthiazoline-6-sulfonic acid) (pH 5.5, 23°C); 24 s-1 for o-Dianisidine (pH 4.0, 23°C); 27 s-1 for pyrogallol (pH 4.0, 23°C); 37 s-1 for o-Dianisidine (pH 4.5, 23°C); 44 s-1 for pyrogallol (pH 4.5, 23°C); 55 s-1 for 2,2'-azino-bis(3-ethylbenzthiazoline-6-sulfonic acid) (pH 5.0, 23°C); 56 s-1 for pyrogallol (pH 5.0, 23°C); 58 s-1 for o-Dianisidine (pH 5.0, 23°C); 64 s-1 for pyrogallol (pH 5.5, 23°C); 69 s-1 for o-Dianisidine (pH 5.5, 23°C); 69 s-1 for pyrogallol (pH 6.0, 23°C); 71 s-1 for o-Dianisidine (pH 6.0, 23°C); 92 s-1 for 2,2'-azino-bis(3-ethylbenzthiazoline-6-sulfonic acid) (pH 4.5, 23°C); 151 s-1 for 2,2'-azino-bis(3-ethylbenzthiazoline-6-sulfonic acid) (pH 4.0, 23°C)
pH optimum: 4.5 (peroxidase pH optimum); 6.5 (catalase pH optimum)
Cloning: expressed in Escherichia coli BL21(DE3) cells
Purification: Ni-NTA column chromatography
Names used: KatG

Charalabous, P.; Risk, J.M.; Jenkins, R.; Birss, A.J.; Hart, C.A.; Smalley, J.W. Characterization of a bifunctional catalase-peroxidase of Burkholderia cenocepacia (2007), FEMS Immunol. Med. Microbiol., 50, 37-44.
Organisms: Burkholderia cenocepacia
Substrates and products: 2,2'-azino-bis(3-ethylbenzthiazoline-6-sulfonic acid) + H2O2 -> oxidized 2,2'-azino-bis(3-ethylbenzthiazoline-6-sulfonic acid) + H2O; 3,3',5,5'-tetramethylbenzidine + H2O2 -> oxidized 3,3',5,5'-tetramethylbenzidine + H2O; H2O2 -> O2 + H2O; guaicol (methoxyphenol) and 2-chloronaphthol are not peroxidized by the enzyme; o-dianisidine + H2O2 -> oxidized o-dianisidine + H2O; pyrogallol + H2O2 -> ? + H2O
Cofactors: heme
Inhibitors (-): the peroxidase activity of the enzyme against 3,3',5,5'-tetramethylbenzidine, 2,2'-azino-bis(3-ethylbenzthiazoline-6-sulfonic acid), and o-dianisidine is unaffected by the inhibitors isonicotinic acid and niacinamide (all 20 mM), the enzyme is not inhibited by the specific monofunctional catalase inhibitor 3-amino-1,2,4,-triazole
Subunits: x * 80000, recombinant enzyme, SDS-PAGE; x * 80500, calculated from amino acid sequence; x * 97000, mature catalase-peroxidase, SDS-PAGE
Molecular weight: 80000 Da (x * 80000, recombinant enzyme, SDS-PAGE); 80500 Da (x * 80500, calculated from amino acid sequence); 97000 Da (x * 97000, mature catalase-peroxidase, SDS-PAGE)
pH optimum: 5.5 (pH optimum for peroxidase activity); 6 (pH optimum for catalase activity)
pH range: 5.5-8.5 (pH range for both catalase and peroxidase activities, little or no activity is seen at pH 9.0)
Cloning: expressed in Escherichia coli BL21 Star One Shot cells
Names used: KatG

Moore, R.L.; Cook, C.O.; Williams, R.; Goodwin, D.C. Substitution of strictly conserved Y111 in catalase-peroxidases: Impact of remote interdomain contacts on active site structure and catalytic performance (2008), J. Inorg. Biochem., 102, 1819-1824.
Organisms: Escherichia coli
Substrates and products: 2,2'-azino-bis(3-ethylbenzthiazoline-6-sulfonic acid) + H2O2 -> oxidized 2,2'-azino-bis(3-ethylbenzthiazoline-6-sulfonic acid) + H2O; H2O2 -> O2 + H2O
Cofactors: heme
Inhibitors (-): cyanide
KM: 0.061 mM for 2,2'-azino-bis(3-ethylbenzthiazoline-6-sulfonic acid) (mutant enzyme Y111A, peroxidase activity, in 50 mM acetate buffer, pH 5.0, 23°C); 0.07 mM for H2O2 (mutant enzyme Y111A, peroxidase activity, in 50 mM acetate buffer, pH 5.0, 23°C); 0.087 mM for 2,2'-azino-bis(3-ethylbenzthiazoline-6-sulfonic acid) (wild type enzyme, peroxidase activity, in 50 mM acetate buffer, pH 5.0, 23°C); 0.18 mM for H2O2 (wild type enzyme, peroxidase activity, in 50 mM acetate buffer, pH 5.0, 23°C); 3.5 mM for H2O2 (wild type enzyme, catalase activity, in 100 mM phosphate buffer, pH 7.0, 23°C); 5.2 mM for H2O2 (mutant enzyme Y111A, catalase activity, in 100 mM phosphate buffer, pH 7.0, 23°C)
kcat: 22.4 s-1 for H2O2 (mutant enzyme Y111A, peroxidase activity, in 50 mM acetate buffer, pH 5.0, 23°C); 33.3 s-1 for 2,2'-azino-bis(3-ethylbenzthiazoline-6-sulfonic acid) (mutant enzyme Y111A, peroxidase activity, in 50 mM acetate buffer, pH 5.0, 23°C); 55.2 s-1 for 2,2'-azino-bis(3-ethylbenzthiazoline-6-sulfonic acid) (wild type enzyme, peroxidase activity, in 50 mM acetate buffer, pH 5.0, 23°C); 65 s-1 for H2O2 (wild type enzyme, peroxidase activity, in 50 mM acetate buffer, pH 5.0, 23°C); 2140 s-1 for H2O2 (mutant enzyme Y111A, catalase activity, in 100 mM phosphate buffer, pH 7.0, 23°C); 11000 s-1 for H2O2 (wild type enzyme, catalase activity, in 100 mM phosphate buffer, pH 7.0, 23°C)
kcat/KM: 320 mM-1 s-1 for H2O2 (mutant enzyme Y111A, peroxidase activity, in 50 mM acetate buffer, pH 5.0, 23°C); 360 mM-1 s-1 for H2O2 (wild type enzyme, peroxidase activity, in 50 mM acetate buffer, pH 5.0, 23°C); 410 mM-1 s-1 for H2O2 (mutant enzyme Y111A, catalase activity, in 100 mM phosphate buffer, pH 7.0, 23°C); 546 mM-1 s-1 for 2,2'-azino-bis(3-ethylbenzthiazoline-6-sulfonic acid) (mutant enzyme Y111A, peroxidase activity, in 50 mM acetate buffer, pH 5.0, 23°C); 634 mM-1 s-1 for 2,2'-azino-bis(3-ethylbenzthiazoline-6-sulfonic acid) (wild type enzyme, peroxidase activity, in 50 mM acetate buffer, pH 5.0, 23°C); 3200 mM-1 s-1 for H2O2 (wild type enzyme, catalase activity, in 100 mM phosphate buffer, pH 7.0, 23°C)
Variants: Y111A (the mutation leads to a 5fold reduction in the apparent kcat for catalase activity and an 8fold decrease in the apparent second-order rate constant. For peroxidase activity, the H2O2- and 2,2'-azino-bis(3-ethylbenzthiazoline-6-sulfonic acid)-dependent peroxidatic apparent kcat are reduced by 66% and 40%, respectively. Preparations of this variant yield a mixture of high- and low-spin heme states, thus creating the appearance of a transition between wild type (high-spin) and C-terminal lacking (low-spin) KatG)
Purification: Ni-NTA column chromatography
Names used: KatG

Zamocky, M.; Furtmueller, P.G.; Bellei, M.; Battistuzzi, G.; Stadlmann, J.; Vlasits, J.; Obinger, C. Intracellular catalase/peroxidase from the phytopathogenic rice blast fungus Magnaporthe grisea: expression analysis and biochemical characterization of the recombinant protein (2009), Biochem. J., 418, 443-451.
Organisms: Pyricularia grisea, Pyricularia grisea ATCC MYA-4617
Protein: KATG2 (A4QUT2), katG1 (A4R5S9) (KATG2 (A4QUT2): strain MA 829; katG1 (A4R5S9): strain MA 829) [Pyricularia grisea, Pyricularia grisea ATCC MYA-4617]
Substrates and products: 2,2'-azinobis-(3-ethylbenzothiazoline-6-sulfonic acid) + H2O2 -> ? [Pyricularia grisea, Pyricularia grisea ATCC MYA-4617]; ethanol + H2O2 -> acetaldehyde + ? [Pyricularia grisea, Pyricularia grisea ATCC MYA-4617]; guaiacol + H2O2 -> ? [Pyricularia grisea, Pyricularia grisea ATCC MYA-4617]; o-dianisidine + H2O2 -> ? [Pyricularia grisea, Pyricularia grisea ATCC MYA-4617]; pyrogallol + H2O2 -> ? [Pyricularia grisea, Pyricularia grisea ATCC MYA-4617]
Cofactors: heme [Pyricularia grisea]; heme (oxidoreductase with a predominant five-coordinated high-spin heme b, ferric MagKatG1 exhibits the typical bands of a heme b-containing peroxidase) [Pyricularia grisea]
KM: 4.8 mM for H2O2 (at pH 6.0 and 25°C) [Pyricularia grisea]
kcat: 7010 s-1 for H2O2 (at pH 6.0 and 25°C) [Pyricularia grisea]
Localisation: extracellular [Pyricularia grisea]; intracellular [Pyricularia grisea]
Subunits: homodimer (2 * 90000, about 95% of the protein exists in homodimeric form, gel filtration) [Pyricularia grisea]; homotetramer (4 * 88000, about 95% of the protein exists in homodimeric form, gel filtration) [Pyricularia grisea]
Molecular weight: 83170 Da (theoretical molar mass of monomeric KatG1 with one heme b and a His6-tag) [Pyricularia grisea]; 88000 Da (4 * 88000, about 95% of the protein exists in homodimeric form, gel filtration) [Pyricularia grisea]; 90000 Da (2 * 90000, about 95% of the protein exists in homodimeric form, gel filtration) [Pyricularia grisea]; 160000 Da (dimeric KatG1, SDS-PAGE) [Pyricularia grisea]; 180000 Da (homodimer, gel filtration) [Pyricularia grisea]; 352000 Da (homotetramer, gel filtration) [Pyricularia grisea]
pH optimum: 5-5.5 (also acts as a versatile peroxidase with a pH optimum in the range 5.0-5.5, using both one-electron [2,2'-azinobis-(3-ethylbenzothiazoline-6-sulfonic acid), o-dianisidine, pyrogallol, or guaiacol] and two-electron (Br-, I- or ethanol) donors) [Pyricularia grisea]; 6 [Pyricularia grisea]
pI: 5.7 (isoelectric focusing) [Pyricularia grisea]; 6 (calculated from amino acid sequence) [Pyricularia grisea]
Thermal stability: 40-65 °C (95% loss of catalase activity after 22 h at 40°C, 95% loss of catalase activity after 330 min at 45°C, 95% loss of catalase activity after 48 min at 50°C, 95% loss of catalase activity after 15 min at 55°C, 95% loss of catalase activity after 8 min at 60°C, 95% loss of catalase activity after 1 min at 65°C) [Pyricularia grisea]
Cloning: expressed in Escherichia coli BL21 DE3 Star cells [Pyricularia grisea]
Purification: Ni-Sepharose column chromatography, Superdex 200 gel filtration [Pyricularia grisea]
Names used: catalase/peroxidase [Pyricularia grisea]; KatG [Pyricularia grisea]; KatG1 (located intracellularly) [Pyricularia grisea]; KatG2 (located extracellularly) [Pyricularia grisea]

Zhao, X.; Yu, S.; Ranguelova, K.; Suarez, J.; Metlitsky, L.; Schelvis, J.P.; Magliozzo, R.S. Role of the oxyferrous heme intermediate and distal side adduct radical in the catalase activity of Mycobacterium tuberculosis KatG revealed by the W107F mutant (2009), J. Biol. Chem., 284, 7030-7037.
Organisms: Mycobacterium tuberculosis, Mycobacterium tuberculosis H37Rv
Protein: katG (P9WIE5) [Mycobacterium tuberculosis, Mycobacterium tuberculosis H37Rv]
Substrates and products: H2O2 -> O2 + H2O [Mycobacterium tuberculosis, Mycobacterium tuberculosis H37Rv]; o-dianisidine + H2O2 -> ? [Mycobacterium tuberculosis, Mycobacterium tuberculosis H37Rv]; tert-butyl peroxide + H2O2 -> ? [Mycobacterium tuberculosis, Mycobacterium tuberculosis H37Rv]
Cofactors: heme [Mycobacterium tuberculosis]
Variants: M255A (the mutant exhibits severely reduced catalase activity compared to the wild type enzyme) [Mycobacterium tuberculosis]; W107F (the mutant exhibits severely reduced catalase activity yet normal peroxidase activity and contains more abundant 6-coordinate heme in high spin and low spin forms compared to the wild type enzyme) [Mycobacterium tuberculosis]; Y229F (the mutant exhibits severely reduced catalase activity compared to the wild type enzyme) [Mycobacterium tuberculosis]
Cloning: expressed in Escherichia coli cells [Mycobacterium tuberculosis]
Names used: catalase-peroxidase [Mycobacterium tuberculosis]; KatG [Mycobacterium tuberculosis]

Calandrelli, V.; Gambacorta, A.; Romano, I.; Carratore, V.; Lama, L. A novel thermo-alkali stable catalase-peroxidase from Oceanobacillus oncorhynchi subsp. incaldaniensis: Purification and characterization (2008), World J. Microbiol. Biotechnol., 24, 2269-2275.
Organisms: Oceanobacillus oncorhynchi subsp. incaldanensis, Oceanobacillus oncorhynchi subsp. incaldanensis 20AG
Substrates and products: 4-aminoantipyrine + H2O2 -> oxidized 4-aminoantipyrine + H2O [Oceanobacillus oncorhynchi subsp. incaldanensis, Oceanobacillus oncorhynchi subsp. incaldanensis 20AG]; H2O2 -> O2 + H2O [Oceanobacillus oncorhynchi subsp. incaldanensis, Oceanobacillus oncorhynchi subsp. incaldanensis 20AG]
Cofactors: heme (the enzyme contains 1 heme per homodimer) [Oceanobacillus oncorhynchi subsp. incaldanensis]
Metals and ions: Fe2+ (iron is present at 1 atom per homodimer) [Oceanobacillus oncorhynchi subsp. incaldanensis]; K+ (2 mM K+ have a stimulatory effect on catalase activity) [Oceanobacillus oncorhynchi subsp. incaldanensis]; Mg2+ (2 mM Mg2+ have a stimulatory effect on catalase activity) [Oceanobacillus oncorhynchi subsp. incaldanensis]; Mn2+ (2 mM Mn2+ have a stimulatory effect on catalase activity) [Oceanobacillus oncorhynchi subsp. incaldanensis]; Na+ (2 mM Na+ have a stimulatory effect on catalase activity) [Oceanobacillus oncorhynchi subsp. incaldanensis]
Activators (+): NaCl (76% stimulation of catalase by addition of 10 mM NaCl) [Oceanobacillus oncorhynchi subsp. incaldanensis]
Inhibitors (-): azide (strong inhibition) [Oceanobacillus oncorhynchi subsp. incaldanensis]; Ba2+ (partial inhibition of catalase activity) [Oceanobacillus oncorhynchi subsp. incaldanensis]; Co2+ (partial inhibition of catalase activity) [Oceanobacillus oncorhynchi subsp. incaldanensis]; cyanide [Oceanobacillus oncorhynchi subsp. incaldanensis]; EDTA (27% inhibition at 10 mM) [Oceanobacillus oncorhynchi subsp. incaldanensis]; H2O2 (17% inhibition at 80 mM) [Oceanobacillus oncorhynchi subsp. incaldanensis]; histidine (19% inhibition at 10 mM) [Oceanobacillus oncorhynchi subsp. incaldanensis]; hydroxylamine (strong inhibition) [Oceanobacillus oncorhynchi subsp. incaldanensis]; KCl (50% inhibition at 20 mM) [Oceanobacillus oncorhynchi subsp. incaldanensis]; MgCl2 (50% inhibition at 10 mM) [Oceanobacillus oncorhynchi subsp. incaldanensis]; the enzyme is insensitive to 10 mM 3-amino-1,2,4-triazole [Oceanobacillus oncorhynchi subsp. incaldanensis]; NaCl (50% inhibition at 5 mM) [Oceanobacillus oncorhynchi subsp. incaldanensis]
IC50: 5 mM for NaCl (catalase activity, in 20 mM Tris-HCl buffer (pH 9.0), at 30°C) [Oceanobacillus oncorhynchi subsp. incaldanensis]; 10 mM for MgCl2 (catalase activity, in 20 mM Tris-HCl buffer (pH 9.0), at 30°C) [Oceanobacillus oncorhynchi subsp. incaldanensis]; 20 mM for KCl (catalase activity, in 20 mM Tris-HCl buffer (pH 9.0), at 30°C) [Oceanobacillus oncorhynchi subsp. incaldanensis]
KM: 24 mM for H2O2 (catalase activity, in 20 mM Tris-HCl buffer (pH 9.0), at 30°C) [Oceanobacillus oncorhynchi subsp. incaldanensis]
Specific activity: 168 µmol/min/mg (unpurified cytosolic fraction, peroxidase activity, in 50 mM Tris-HCl buffer (pH 8.5), at 30°C) [Oceanobacillus oncorhynchi subsp. incaldanensis]; 316 µmol/min/mg (unpurified cytosolic fraction, catalase activity, in 20 mM Tris-HCl buffer (pH 9.0), at 30°C) [Oceanobacillus oncorhynchi subsp. incaldanensis]; 7512 µmol/min/mg (after 44.7fold purification, peroxidase activity, in 50 mM Tris-HCl buffer (pH 8.5), at 30°C) [Oceanobacillus oncorhynchi subsp. incaldanensis]; 35000 µmol/min/mg (after 110.7fold purification, catalase activity, in 20 mM Tris-HCl buffer (pH 9.0), at 30°C) [Oceanobacillus oncorhynchi subsp. incaldanensis]
Localisation: cytosol [Oceanobacillus oncorhynchi subsp. incaldanensis]
Subunits: homotetramer (4 * 72000, SDS-PAGE) [Oceanobacillus oncorhynchi subsp. incaldanensis]
Molecular weight: 72000 Da (4 * 72000, SDS-PAGE) [Oceanobacillus oncorhynchi subsp. incaldanensis]; 280000 Da (gel filtration) [Oceanobacillus oncorhynchi subsp. incaldanensis]
pH optimum: 9 (for catalase activity) [Oceanobacillus oncorhynchi subsp. incaldanensis]
pH range: 5-10 (for catalase activity) [Oceanobacillus oncorhynchi subsp. incaldanensis]
Temperature optimum: 40 °C (for catalase activity) [Oceanobacillus oncorhynchi subsp. incaldanensis]
Temperature range: 30-60 °C (for catalase activity) [Oceanobacillus oncorhynchi subsp. incaldanensis]
pH stability: 5-10 (the catalatic activity of the enzyme is stable in the pH range of 5.0 to 10.0 after 1 h of treatment at 40°C) [Oceanobacillus oncorhynchi subsp. incaldanensis]
Thermal stability: 40-60 °C (the catalatic activity of the enzyme is stable for 24 h at 40°C. At 50°C the half life is about 18 h, while at 60°C over the first 4 h of incubation 50% of activity is observed) [Oceanobacillus oncorhynchi subsp. incaldanensis]
Purification: Q-Sepharose column chromatography, Superdex 200 gel filtration, and Mono Q column chromatography [Oceanobacillus oncorhynchi subsp. incaldanensis]

Singh, R.; Wiseman, B.; Deemagarn, T.; Jha, V.; Switala, J.; Loewen, P. Comparative study of catalase-peroxidases (KatGs) (2008), Arch. Biochem. Biophys., 471, 207-214.
Organisms: Archaeoglobus fulgidus, Burkholderia pseudomallei, Escherichia coli, Geobacillus stearothermophilus, Mycobacterium tuberculosis, Rhodobacter capsulatus, Synechocystis sp.
Substrates and products: 2,2'-azino-bis(3-ethylbenzthiazoline-6-sulfonic acid) + H2O2 -> oxidized 2,2'-azino-bis(3-ethylbenzthiazoline-6-sulfonic acid) + H2O [Escherichia coli, Geobacillus stearothermophilus, Rhodobacter capsulatus, Mycobacterium tuberculosis, Synechocystis sp., Archaeoglobus fulgidus, Burkholderia pseudomallei]; H2O2 -> O2 + H2O [Escherichia coli, Geobacillus stearothermophilus, Rhodobacter capsulatus, Mycobacterium tuberculosis, Synechocystis sp., Archaeoglobus fulgidus, Burkholderia pseudomallei]; o-dianisidine + H2O2 -> oxidized o-dianisidine + H2O [Escherichia coli, Geobacillus stearothermophilus, Rhodobacter capsulatus, Mycobacterium tuberculosis, Synechocystis sp., Archaeoglobus fulgidus, Burkholderia pseudomallei]
Cofactors: heme [Escherichia coli, Geobacillus stearothermophilus, Rhodobacter capsulatus, Mycobacterium tuberculosis, Synechocystis sp., Archaeoglobus fulgidus, Burkholderia pseudomallei]
Inhibitors (-): azide (highly sensitive) [Archaeoglobus fulgidus, Burkholderia pseudomallei, Escherichia coli, Geobacillus stearothermophilus, Mycobacterium tuberculosis, Rhodobacter capsulatus, Synechocystis sp.]; cyanide (highly sensitive) [Archaeoglobus fulgidus, Burkholderia pseudomallei, Escherichia coli, Geobacillus stearothermophilus, Mycobacterium tuberculosis, Rhodobacter capsulatus, Synechocystis sp.]
IC50: 0.0002 mM for azide (at pH 7.0 and 37°C) [Mycobacterium tuberculosis]; 0.002 mM for azide (at pH 7.0 and 37°C) [Geobacillus stearothermophilus]; 0.007 mM for azide (at pH 7.0 and 37°C) [Escherichia coli]; 0.008 mM for azide (at pH 7.0 and 37°C) [Rhodobacter capsulatus, Burkholderia pseudomallei]; 0.013 mM for azide (at pH 7.0 and 37°C) [Synechocystis sp.]; 0.02 mM for azide (at pH 7.0 and 37°C) [Archaeoglobus fulgidus]; 0.04 mM for cyanide (at pH 7.0 and 37°C) [Burkholderia pseudomallei]; 0.05 mM for cyanide (at pH 7.0 and 37°C) [Escherichia coli, Geobacillus stearothermophilus]; 0.08 mM for cyanide (at pH 7.0 and 37°C) [Rhodobacter capsulatus]; 0.1 mM for cyanide (at pH 7.0 and 37°C) [Mycobacterium tuberculosis]; 0.15 mM for cyanide (at pH 7.0 and 37°C) [Archaeoglobus fulgidus]; 0.17 mM for cyanide (at pH 7.0 and 37°C) [Synechocystis sp.]
KM: 0.007 mM for 2,2'-azino-bis(3-ethylbenzthiazoline-6-sulfonic acid) (peroxidase reaction, at pH 4.3 and 25°C) [Synechocystis sp.]; 0.016 mM for 2,2'-azino-bis(3-ethylbenzthiazoline-6-sulfonic acid) (peroxidase reaction, at pH 4.5 and 25°C) [Archaeoglobus fulgidus]; 0.016 mM for 2,2'-azino-bis(3-ethylbenzthiazoline-6-sulfonic acid) (peroxidase reaction, at pH 5.0 and 25°C) [Rhodobacter capsulatus]; 0.024 mM for 2,2'-azino-bis(3-ethylbenzthiazoline-6-sulfonic acid) (peroxidase reaction, at pH 4.3 and 25°C) [Escherichia coli]; 0.031 mM for 2,2'-azino-bis(3-ethylbenzthiazoline-6-sulfonic acid) (peroxidase reaction, at pH 4.0 and 25°C) [Geobacillus stearothermophilus]; 0.06 mM for H2O2 (peroxidase reaction, at pH 4.3 and 25°C) [Escherichia coli]; 0.067 mM for 2,2'-azino-bis(3-ethylbenzthiazoline-6-sulfonic acid) (peroxidase reaction, at pH 4.8 and 25°C) [Mycobacterium tuberculosis]; 0.095 mM for H2O2 (peroxidase reaction, at pH 4.5 and 25°C) [Archaeoglobus fulgidus]; 0.21 mM for H2O2 (peroxidase reaction, at pH 4.0 and 25°C) [Geobacillus stearothermophilus]; 0.3 mM for 2,2'-azino-bis(3-ethylbenzthiazoline-6-sulfonic acid) (peroxidase reaction, at pH 4.5 and 25°C) [Burkholderia pseudomallei]; 0.36 mM for H2O2 (peroxidase reaction, at pH 4.8 and 25°C) [Mycobacterium tuberculosis]; 0.7 mM for H2O2 (peroxidase reaction, at pH 4.5 and 25°C) [Burkholderia pseudomallei]; 0.83 mM for H2O2 (peroxidase reaction, at pH 5.0 and 25°C) [Rhodobacter capsulatus]; 1 mM for H2O2 (peroxidase reaction, at pH 4.3 and 25°C) [Synechocystis sp.]; 2.4 mM for H2O2 (catalase reaction, at pH 7.0 and 37°C) [Mycobacterium tuberculosis]; 3.1 mM for H2O2 (catalase reaction, at pH 7.0 and 37°C) [Synechocystis sp.]; 3.7 mM for H2O2 (catalase reaction, at pH 7.0 and 37°C) [Geobacillus stearothermophilus, Rhodobacter capsulatus]; 3.8 mM for H2O2 (catalase reaction, at pH 7.0 and 37°C) [Archaeoglobus fulgidus]; 4.2 mM for H2O2 (catalase reaction, at pH 7.0 and 37°C) [Escherichia coli]; 4.5 mM for H2O2 (catalase reaction, at pH 7.0 and 37°C) [Burkholderia pseudomallei]; 20 mM for H2O2 (catalase reaction, at pH 5.5-6.0 and 37°C) [Synechocystis sp.]; 30 mM for H2O2 (catalase reaction, at pH 5.5-6.0 and 37°C) [Rhodobacter capsulatus]; 32 mM for H2O2 (catalase reaction, at pH 5.5-6.0 and 37°C) [Archaeoglobus fulgidus]; 35 mM for H2O2 (catalase reaction, at pH 5.5-6.0 and 37°C) [Escherichia coli]; 56 mM for H2O2 (catalase reaction, at pH 5.5-6.0 and 37°C) [Burkholderia pseudomallei]; 90 mM for H2O2 (catalase reaction, at pH 5.5-6.0 and 37°C) [Geobacillus stearothermophilus]; 225 mM for H2O2 (catalase reaction, at pH 5.5-6.0 and 37°C) [Mycobacterium tuberculosis]
kcat: 7.7 s-1 for 2,2'-azino-bis(3-ethylbenzthiazoline-6-sulfonic acid) (peroxidase reaction, at pH 5.0 and 25°C) [Rhodobacter capsulatus]; 7.9 s-1 for 2,2'-azino-bis(3-ethylbenzthiazoline-6-sulfonic acid) (peroxidase reaction, at pH 4.5 and 25°C) [Burkholderia pseudomallei]; 11 s-1 for 2,2'-azino-bis(3-ethylbenzthiazoline-6-sulfonic acid) (peroxidase reaction, at pH 4.0 and 25°C) [Geobacillus stearothermophilus]; 13 s-1 for 2,2'-azino-bis(3-ethylbenzthiazoline-6-sulfonic acid) (peroxidase reaction, at pH 4.3 and 25°C) [Synechocystis sp.]; 17 s-1 for 2,2'-azino-bis(3-ethylbenzthiazoline-6-sulfonic acid) (peroxidase reaction, at pH 4.5 and 25°C) [Archaeoglobus fulgidus]; 19 s-1 for 2,2'-azino-bis(3-ethylbenzthiazoline-6-sulfonic acid) (peroxidase reaction, at pH 4.8 and 25°C) [Mycobacterium tuberculosis]; 25 s-1 for 2,2'-azino-bis(3-ethylbenzthiazoline-6-sulfonic acid) (peroxidase reaction, at pH 4.3 and 25°C) [Escherichia coli]; 2950 s-1 for H2O2 (catalase reaction, at pH 7.0 and 37°C) [Escherichia coli]; 4300 s-1 for H2O2 (catalase reaction, at pH 7.0 and 37°C) [Geobacillus stearothermophilus]; 4350 s-1 for H2O2 (catalase reaction, at pH 7.0 and 37°C) [Mycobacterium tuberculosis]; 4970 s-1 for H2O2 (catalase reaction, at pH 5.5-6.0 and 37°C) [Escherichia coli]; 5680 s-1 for H2O2 (catalase reaction, at pH 7.0 and 37°C) [Burkholderia pseudomallei]; 6640 s-1 for H2O2 (catalase reaction, at pH 7.0 and 37°C) [Rhodobacter capsulatus]; 7600 s-1 for H2O2 (catalase reaction, at pH 5.5-6.0 and 37°C) [Geobacillus stearothermophilus]; 7630 s-1 for H2O2 (catalase reaction, at pH 7.0 and 37°C) [Synechocystis sp.]; 7770 s-1 for H2O2 (catalase reaction, at pH 7.0 and 37°C) [Archaeoglobus fulgidus]; 8000 s-1 for H2O2 (catalase reaction, at pH 5.5-6.0 and 37°C) [Synechocystis sp.]; 10200 s-1 for H2O2 (catalase reaction, at pH 5.5-6.0 and 37°C) [Mycobacterium tuberculosis]; 14100 s-1 for H2O2 (catalase reaction, at pH 5.5-6.0 and 37°C) [Rhodobacter capsulatus]; 15680 s-1 for H2O2 (catalase reaction, at pH 5.5-6.0 and 37°C) [Archaeoglobus fulgidus]; 15900 s-1 for H2O2 (catalase reaction, at pH 5.5-6.0 and 37°C) [Burkholderia pseudomallei]
Specific activity: 1 µmol/min/mg (peroxidase specific activity, using o-dianisidine as substrate, at pH 5.0 and 25°C) [Rhodobacter capsulatus]; 2 µmol/min/mg (peroxidase specific activity, using 2,2'-azino-bis(3-ethylbenzthiazoline-6-sulfonic acid) as substrate, at pH 5.0 and 25°C) [Rhodobacter capsulatus]; 3.2 µmol/min/mg (peroxidase specific activity, using o-dianisidine as substrate, at pH 4.5 and 25°C) [Archaeoglobus fulgidus]; 4.8 µmol/min/mg (peroxidase specific activity, using 2,2'-azino-bis(3-ethylbenzthiazoline-6-sulfonic acid) as substrate, at pH 4.5 and 25°C) [Burkholderia pseudomallei]; 5.3 µmol/min/mg (peroxidase specific activity, using o-dianisidine as substrate, at pH 4.0 and 25°C) [Geobacillus stearothermophilus]; 5.3 µmol/min/mg (peroxidase specific activity, using o-dianisidine as substrate, at pH 4.5 and 25°C) [Burkholderia pseudomallei]; 5.5 µmol/min/mg (peroxidase specific activity, using o-dianisidine as substrate, at pH 4.3 and 25°C) [Synechocystis sp.]; 5.9 µmol/min/mg (peroxidase specific activity, using 2,2'-azino-bis(3-ethylbenzthiazoline-6-sulfonic acid) as substrate, at pH 4.0 and 25°C) [Geobacillus stearothermophilus]; 6.4 µmol/min/mg (peroxidase specific activity, using 2,2'-azino-bis(3-ethylbenzthiazoline-6-sulfonic acid) as substrate, at pH 4.3 and 25°C) [Synechocystis sp.]; 8.3 µmol/min/mg (peroxidase specific activity, using o-dianisidine as substrate, at pH 4.3 and 25°C) [Escherichia coli]; 8.8 µmol/min/mg (peroxidase specific activity, using o-dianisidine as substrate, at pH 4.8 and 25°C) [Mycobacterium tuberculosis]; 10 µmol/min/mg (peroxidase specific activity, using 2,2'-azino-bis(3-ethylbenzthiazoline-6-sulfonic acid) as substrate, at pH 4.8 and 25°C) [Mycobacterium tuberculosis]; 11 µmol/min/mg (peroxidase specific activity, using 2,2'-azino-bis(3-ethylbenzthiazoline-6-sulfonic acid) as substrate, at pH 4.3 and 25°C) [Escherichia coli]; 12 µmol/min/mg (peroxidase specific activity, using 2,2'-azino-bis(3-ethylbenzthiazoline-6-sulfonic acid) as substrate, at pH 4.5 and 25°C) [Archaeoglobus fulgidus]; 2200 µmol/min/mg (catalase specific activity, at pH 7.0 and 37°C) [Escherichia coli]; 3120 µmol/min/mg (catalase specific activity, at pH 7.0 and 37°C) [Geobacillus stearothermophilus]; 3630 µmol/min/mg (catalase specific activity, at pH 7.0 and 37°C) [Burkholderia pseudomallei]; 4450 µmol/min/mg (catalase specific activity, at pH 7.0 and 37°C) [Mycobacterium tuberculosis]; 4830 µmol/min/mg (catalase specific activity, at pH 7.0 and 37°C) [Rhodobacter capsulatus]; 5280 µmol/min/mg (catalase specific activity, at pH 7.0 and 37°C) [Archaeoglobus fulgidus]; 5420 µmol/min/mg (catalase specific activity, at pH 7.0 and 37°C) [Synechocystis sp.]
Molecular weight: 80000 Da (about 80000, SDS-PAGE) [Escherichia coli, Geobacillus stearothermophilus, Rhodobacter capsulatus, Mycobacterium tuberculosis, Synechocystis sp., Archaeoglobus fulgidus, Burkholderia pseudomallei]
pH optimum: 4 [Geobacillus stearothermophilus]; 4.3 [Escherichia coli, Synechocystis sp.]; 4.5 [Archaeoglobus fulgidus, Burkholderia pseudomallei]; 4.8 [Mycobacterium tuberculosis]; 5 [Rhodobacter capsulatus]
Thermal stability: 65 °C (the enzyme is completely inactive after less than 1 min at 65°C) [Rhodobacter capsulatus, Synechocystis sp., Burkholderia pseudomallei]; 65 °C (the enzyme is completely inactive after less than 1.5 min at 65°C) [Escherichia coli, Mycobacterium tuberculosis]; 65 °C (the enzyme is completely inactive after more than 40 min at 65°C) [Geobacillus stearothermophilus, Archaeoglobus fulgidus]
Cloning: expressed in Escherichia coli [Escherichia coli, Geobacillus stearothermophilus, Rhodobacter capsulatus, Mycobacterium tuberculosis, Synechocystis sp., Archaeoglobus fulgidus, Burkholderia pseudomallei]
Purification: ammonium sulfate precipitation and DEAE-cellulose column chromatography [Escherichia coli, Geobacillus stearothermophilus, Rhodobacter capsulatus, Mycobacterium tuberculosis, Synechocystis sp., Archaeoglobus fulgidus, Burkholderia pseudomallei]
Names used: KatG [Escherichia coli, Geobacillus stearothermophilus, Rhodobacter capsulatus, Mycobacterium tuberculosis, Synechocystis sp., Archaeoglobus fulgidus, Burkholderia pseudomallei]